O-antigen biosynthesis alpha-1,3-abequosyltransferase
KEGG ortholog K25199
Symbol: rfbR, wbaR
EC: 2.4.1.382

[Functional classification]
KEGG Orthology (KO) > Brite Hierarchies > Protein families: metabolism > Lipopolysaccharide biosynthesis proteins
Enzymes > 2. Transferases > 2.4  Glycosyltransferases > 2.4.1  Hexosyltransferases > 2.4.1.382  CDP-abequose:alpha-L-Rha2OAc-(1->2)-alpha-D-Man-(1->2)-alpha-D-Man-(1->3)-alpha-D-Gal-PP-Und alpha-1,3-abequosyltransferase
Lipopolysaccharide biosynthesis proteins > O-antigen repeat unit

[Cross-references]
COG: COG0463
CAZy: GT2

[References]
Liu D et al. Transferases of O-antigen biosynthesis in Salmonella enterica: dideoxyhexosyltransferases of groups B and C2 and acetyltransferase of group C2. J Bacteriol 177:4084-8 (1995) PMID:7541787
